Organism: Homo sapiens

Regulation collected from pathway and interaction resources:
- Signalling regulators without a cited paper, each activates [this gene product]: TNF [Wang]
- CEBPB (CCAAT/enhancer-binding protein beta) induces transcription of [this gene product] [DoRothEA-A, ExTRI, HTRI, HTRIdb, RegNetwork, SIGNOR, TRED, TRRUST, DoRothEA confidence A; PMID 7876106, 7935377]
- FOSB+JUN complex induces transcription of [this gene product] [ExTRI, SIGNOR; PMID 7935377, 8454627]
- FOSB+JUNB complex induces transcription of [this gene product] [ExTRI, SIGNOR; PMID 7935377, 8454627]
- FOSB+JUND complex induces transcription of [this gene product] [ExTRI, SIGNOR; PMID 7935377, 8454627]
- FOSL1+JUN complex induces transcription of [this gene product] [ExTRI, SIGNOR; PMID 7935377, 8454627]
- FOSL1+JUNB complex induces transcription of [this gene product] [ExTRI, SIGNOR; PMID 7935377, 8454627]
- FOSL1+JUND complex induces transcription of [this gene product] [ExTRI, SIGNOR; PMID 7935377, 8454627]
- FOSL2+JUN complex induces transcription of [this gene product] [ExTRI, SIGNOR; PMID 7935377, 8454627]
- FOSL2+JUNB complex induces transcription of [this gene product] [ExTRI, SIGNOR; PMID 7935377, 8454627]
- FOSL2+JUND complex induces transcription of [this gene product] [ExTRI, SIGNOR; PMID 7935377, 8454627]
- FOS+JUN complex induces transcription of [this gene product] [ExTRI, SIGNOR; PMID 7935377, 8454627]
- FOS+JUNB complex induces transcription of [this gene product] [ExTRI, SIGNOR; PMID 7935377, 8454627]
- FOS+JUND complex induces transcription of [this gene product] [ExTRI, SIGNOR; PMID 7935377, 8454627]
- JUN complex induces transcription of [this gene product] [ExTRI, SIGNOR; PMID 7935377, 8454627]
- JUN (Transcription factor Jun) induces transcription of [this gene product] [ExTRI, RegNetwork, SIGNOR, TRED, DoRothEA confidence D; PMID 7935377, 8454627]
- JUNB complex induces transcription of [this gene product] [ExTRI, SIGNOR; PMID 7935377, 8454627]
- JUNB+JUND complex induces transcription of [this gene product] [ExTRI, SIGNOR; PMID 7935377, 8454627]
- JUND complex induces transcription of [this gene product] [ExTRI, SIGNOR; PMID 7935377, 8454627]
- JUN+JUNB complex induces transcription of [this gene product] [ExTRI, SIGNOR; PMID 7935377, 8454627]
- JUN+JUND complex induces transcription of [this gene product] [ExTRI, SIGNOR; PMID 7935377, 8454627]
- AR (Androgen receptor) regulates transcription of [this gene product] [HTRIdb; PMID 20610535]
- CEBPD (CCAAT/enhancer-binding protein delta) induces transcription of [this gene product] [SIGNOR, TRRUST, DoRothEA confidence D; PMID 23028973]
- E2F4 (Transcription factor E2F4) regulates transcription of [this gene product] [HTRIdb; PMID 17531812]
- FOS (Protein c-Fos) induces transcription of [this gene product] [ExTRI, JASPAR, PAZAR, RegNetwork, TRED, DoRothEA confidence A; PMID 7935377]
- GLI1 (Transcription activator GLI1) represses transcription of [this gene product] [TFactS; PMID 19095649]
- RUNX2 (Runt-related transcription factor 2) represses transcription of [this gene product] [ExTRI, NTNU.Curated; PMID 22713854]

Intercellular roles and location: ecm, extracellular, intracellular, secreted

Target: TNFAIP6
Identifier: P98066
Protein name: Tumor necrosis factor-inducible gene 6 protein